EC 2.1.1.180: 16S rRNA (adenine(1408)-N(1))-methyltransferase

Class: Transferases (EC 2.-.-.-) > Transferring one-carbon groups (EC 2.1.-.-) > Methyltransferases (EC 2.1.1.-)
Reaction catalysed:
- adenosine(1408) in 16S rRNA + S-adenosyl-L-methionine = N(1)-methyladenosine(1408) in 16S rRNA + S-adenosyl-L-homocysteine + H(+)
Rhea reactions: adenosine(1408) in 16S rRNA + S-adenosyl-L-methionine = N(1)-methyladenosine(1408) in 16S rRNA + S-adenosyl-L-homocysteine + H(+) (RHEA:42776)
Comments:
- The enzyme provides a panaminoglycoside-resistant nature through interference with the binding of aminoglycosides toward the A site of 16S rRNA through N(1)-methylation at position adenine(1408).

Swiss-Prot proteins (4 in 4 organisms):
- Escherichia coli: npmA (A8C927)
- Saccharopolyspora hirsuta: kamC (P25919)
- Streptoalloteichus hindustanus: kamB (Q2MEY3)
- Streptoalloteichus tenebrarius (strain ATCC 17920 / DSM 40477 / JCM 4838 / CBS 697.72 / NBRC 16177 / NCIMB 11028 / NRRL B-12390 / A12253. 1 / ISP 5477) (Streptomyces tenebrarius): kamB (P25920)
